Organism: Homo sapiens

Regulation collected from pathway and interaction resources:
1. hsa-miR-15a-5p targets the mRNA of [this gene product] [miRTarBase; PMID 24285725]
2. Binding partners, no direction known: SET [HINT, HuRI; PMID 33961781]

Intercellular roles and location: intracellular

Target: REPIN1
Identifier: Q9BWE0
Protein name: DNA-binding protein REPIN1